The Alpha/Beta-Arrestin (ARRB) Family (TC 8.A.136)
==================================================

Transporter Classification Database family. Class 8: Accessory Factors Involved in Transport; subclass 8.A: Auxiliary transport proteins.

The Alpha/Beta-Arrestin (ARRB) Family

β-arrestins function in the desensitization of seven membrane spanning receptors (7MSRs, GPCRs, TC# 9.A.14), especially in the endocytosis and signaling of these receptors (Magalhaes et al. 2012). These functions reflect the ability of the beta-arrestins to bind signaling and endocytic elements, often in an agonist-dependent fashion (Lefkowitz and Whalen 2004). One system leads to MAP kinase activation via beta-arrestin-mediated scaffolding of these pathways in a receptor-dependent fashion. The beta-arrestins are also found to be involved in the regulation of novel receptor systems, such as Frizzled and TGFbeta receptors as well as certain transporters such as ion channels and carriers (i.e., SLC9A5; the sodium/hydrogen exchanger, NHE5 (TC# 2.A.36.1.16). β-arrestin-1 acts as a scaffold for ADGRG2/CFTR complex formation in apical membranes, whereas specific residues of ADGRG2 confer coupling specificity for different G protein subtypes, the specificity of which is critical for male fertility (Zhang et al. 2018).

Opioid receptors signal through two kinds of downstream partners, G-proteins and β-arrestins. Many side effects of opioid use are mediated by β-arrestins, and therefore, opioids that signal through G-proteins are preferred for treating pain. Ko et al. 2021 found that β-arrestin-based drugs can be used to treat fear and anxiety. There are distinct but overlapping functions for β-arrestin isoform. Loss of β-arrestins can cause a Warberg effect and prevent progesterone-induced rapid proteasomal degradation of progesterone receptor membrane component 1 (Sabbir et al. 2021). β-arrestins that regulate agonist-mediated desensitization and integration of signaling by transmembrane receptors, may be involved in the endothelial cell response to shear stress. In fact, endothelial β-arrestins are key transducers of ciliary mechanotransduction that play a central role in shear signaling and contribute to vascular development (Park et al. 2022).

An ancient family of arrestin-fold proteins, termed alpha-arrestins, have conserved roles in regulating nutrient transporter trafficking and cellular metabolism as adaptor proteins. One alpha-arrestin, TXNIP (thioredoxin-interacting protein; TXNIP, TC# 8.A.136.1.14), is known to regulate myocardial glucose uptake as well as other transporters (Nakayama et al. 2022).